Pathway figure: Differential modulation of cancer‐related genes by mitochondrial DNA haplogroups and the STING DNA sensing system
Paper: Differential modulation of cancer‐related genes by mitochondrial DNA haplogroups and the STING DNA sensing system. Kevin Schneider, et al. FASEB Bioadv. 2022 Oct;4(10):675-689. PMC9536090, F5
Automatic matches of the figure's words to Homo sapiens gene names (unchecked): BRCA1, ALK, EGFR

Caption: Schematic summary of H versus K haplogroups after STING knockdown. The H cybrids show higher expression levels of BRCA1, ALK, PD1, and EGFR (Panel A) compared to the K cybrids (Panel B). After STING knockdown, the expression levels for BRCA1 and EGFR are decreased in STING‐KD H cybrids (Panel C) while the STING‐KD K cybrids show lower levels for only EGFR (Panel D). Since the H and K cybrids have identical nuclear genomes, these results demonstrate that cells with H mtDNA variants can differentially modulate the expression levels of four cancer genes. Moreover, activation of the STING pathway is involved with expression levels of BRCA1 and EGFR.
